Reaction: DL-beta-Phenylserine <-> Glycine + Benzaldehyde (SABIO-RK)

Idiomarina loihiensis: glycine hydroxymethyltransferase (EC 2.1.2.1).
  - DL-beta-Phenylserine => Benzaldehyde + Glycine; rate law Michaelis-Menten; recombinant; pH 7, 37 °C; concentration(Pyridoxal phosphate) 5e-05 M, Km(DL-beta-Phenylserine) 0.272 M, Vmax 1.21e-06 M s^-1, concentration(DL-beta-Phenylserine) 0.025 to 0.3 M
  - DL-beta-Phenylserine => Benzaldehyde + Glycine; rate law Michaelis-Menten; recombinant; pH 7, 37 °C; concentration(DL-beta-Phenylserine) 0.025 to 0.3 M, Vmax 1.42e-06 M s^-1, Km(DL-beta-Phenylserine) 0.2486 M, concentration(Pyridoxal phosphate) 5e-05 M
Plasmodium vivax: glycine hydroxymethyltransferase (EC 2.1.2.1), A5K8L9. Source: Serine hydroxymethyltransferase from Plasmodium vivax is different in substrate specificity from its homologues (PMID 19549189).
  - DL-beta-Phenylserine => Glycine + Benzaldehyde; cofactor Pyridoxal phosphate; recombinant; 25 °C; Km(DL-beta-Phenylserine) 0.0086 ± 0.0012 M, kcat 0.12 ± 0.01 s^-1